glutamate removal from folates

Source: MetaCyc pathway diagram

Processes:
1. H2O + a tetrahydrofolate => tetrahydropteroyl mono-L-glutamate + glu
   catalysed by: γ-glutamyl hydrolase; pteroyl-γ-glutamyl hydrolase

Identifier: PWY-2161B
